MNXR161421: Phospholipid: diacylglycerol acyltransferase (16:1(9Z)/14:0/16:1(9Z))

Reaction: 1,2-Diacyl-sn-glycerol(16:1(9Z)/14:0) + Phosphatidylcholine(16:0/16:1(9Z)) = 1-16:0-2-lysophosphatidylcholine + Triacylglycerol (16:1(9Z)/14:0/16:1(9Z))
Not balanced or not checked.
Compounds:
- 1,2-Diacyl-sn-glycerol(16:1(9Z)/14:0) (MNXM1091519; biggM:12dgr1619Z140)
- Phosphatidylcholine(16:0/16:1(9Z)) (MNXM1093719; biggM:pc1601619Z)
- 1-16:0-2-lysophosphatidylcholine (MNXM1091649; biggM:1agpc160)
- Triacylglycerol (16:1(9Z)/14:0/16:1(9Z)) (MNXM1094187; biggM:tag1619Z1401619Z)

The same reaction in each source database:
- BiGG PLDAGAT_HDE_MYRS_HDE_PC_2_c (Phospholipid: diacylglycerol acyltransferase (16:1(9Z)/14:0/16:1(9Z))): 1-16:0-2-lysophosphatidylcholine + Triacylglycerol (16:1(9Z)/14:0/16:1(9Z)) = 1,2-Diacyl-sn-glycerol(16:1(9Z)/14:0) + Phosphatidylcholine(16:0/16:1(9Z))
